Pathway figure: Hypocrellin A-based photodynamic action induces apoptosis in A549 cells through ROS-mediated mitochondrial signaling pathway
Paper: Hypocrellin A-based photodynamic action induces apoptosis in A549 cells through ROS-mediated mitochondrial signaling pathway. Shanshan Qi, et al. Acta Pharm Sin B. 2019 Mar;9(2):279-293. PMC6437636, F40
Possible Homo sapiens genes, matched automatically to the figure's text: PARP1, PARP2
